Target: NEB
Organism: Homo sapiens
Identifier: P20929
Protein name: Nebulin

Regulation collected from pathway and interaction resources:
1. TTN (Titin) acts on NEB [DOMINO, HINT, HPRD, IntAct, Lit-BM-17, PhosphoPoint, SPIKE; PMID 12482578, 16902413, 11851340]
2. GSK3B (Glycogen synthase kinase-3 beta) inhibits NEB [SIGNOR; PMID 21798082]
3. FOXP3 (Forkhead box protein P3) regulates transcription of NEB [HTRIdb; PMID 20554955]
4. Binding partners, no direction known: ABI1 [HPRD, SPIKE; PMID 15048123]; ACTN4 [HPRD, SPIKE; PMID 11882289, 16713569]; APC [SPIKE; PMID 20936779]; CAPZA1 [DOMINO, SPIKE; PMID 16902413]; KLHL40 [HINT, Lit-BM-17; PMID 24960163, 30986853]; KLHL41 [HINT, Lit-BM-17; PMID 30986853, 23414517]; MYPN [BioGRID, DOMINO, HINT, HPRD, Lit-BM-17; PMID 12482578, 11309420]; SOS1 [DOMINO, IntAct, Lit-BM-17; PMID 12482578]; SVIL [HPRD, Lit-BM-17; PMID 18639526]; TRIM63 [HINT, Lit-BM-17, SPIKE; PMID 15967462, 18157088]; XIRP2 [IntAct, Lit-BM-17; PMID 23985323]

Intercellular roles and location: ecm, extracellular, intracellular